Biosynthesis of Phosphonoalamide E, Phosphonoalamide F, Phosphonoalanine in Bacillus velezensis NRRL B-41580

Organism: Bacillus velezensis NRRL B-41580 (NCBI taxon 492670)
Biosynthetic class: other (phosphonate)
Locus: LLZC01000022.1, positions 104729-110618. Evidence linking the locus to the compound: Correlation of genomic and metabolomic data [doi:10.1128/aem.00338-23]; Heterologous expression [doi:10.1021/acschembio.4c00190]; Enzymatic assays [doi:10.1021/acschembio.4c00190]
Annotation: completeness complete, quality questionable.

Compounds
- Phosphonoalamide E: C6H13N2O6P, 240.0500 Da; SMILES C[C@H](N)C(N[C@@H](C(O)=O)CP(O)(O)=O)=O; structure evidence: Chemical derivatisation [doi:10.1128/aem.00338-23, doi:10.1021/acschembio.4c00190]; NMR [doi:10.1128/aem.00338-23, doi:10.1021/acschembio.4c00190]; MS/MS [doi:10.1128/aem.00338-23, doi:10.1021/acschembio.4c00190]; Mass spectrometry [doi:10.1128/aem.00338-23, doi:10.1021/acschembio.4c00190]; database ids pubchem:169242304
- Phosphonoalamide F: C9H18N3O7P, 311.0900 Da; SMILES OP(C[C@@H](NC([C@@H](NC([C@@H](N)C)=O)C)=O)C(O)=O)(O)=O; structure evidence: Chemical derivatisation [doi:10.1128/aem.00338-23, doi:10.1021/acschembio.4c00190]; NMR [doi:10.1128/aem.00338-23, doi:10.1021/acschembio.4c00190]; MS/MS [doi:10.1128/aem.00338-23, doi:10.1021/acschembio.4c00190]; Mass spectrometry [doi:10.1128/aem.00338-23, doi:10.1021/acschembio.4c00190]; database ids pubchem:169242300
- Phosphonoalanine: C3H8NO5P, 169.0731 Da; SMILES OP(C[C@@H](N)C(O)=O)(O)=O; structure evidence: NMR [doi:10.1128/aem.00338-23]; Mass spectrometry [doi:10.1128/aem.00338-23]

Enzyme order: pnfC->pnfD->pnfA => Phosphonoalamide E (OP(CC(C(O)=O)NC(C(C)N)=O)(O)=O) [doi:10.1021/acschembio.4c00190]
Enzyme order: pnfC->pnfD->pnfA->pnfB => Phosphonoalamide F (OP(CC(C(O)=O)NC(C(C)NC(C(C)N)=O)=O)(O)=O) [doi:10.1021/acschembio.4c00190]

Annotated genes
- pnfD (KSV97421.1): aspartate aminotransferase
- pnfC (KSV97422.1): phosphoenolpyruvate phosphomutase
- pnfT (KSV97420.1): MFS transporter
- pnfB (KSV97423.1): ATP-grasp
- pnfA (KSV97424.1): ATP-grasp

References: doi:10.1128/aem.00338-23, doi:10.1021/acschembio.4c00190